GSD XV

Organism: Homo sapiens
Source: Reactome R-HSA-3814836

Part of: Glycogen storage diseases

Glycogen synthesis is normally initiated by the autoglycosylation of glycogenin (GYG) to form oligo (1,4)-alpha-D-glucosyl GYG. A missense mutation of GYG1 yields a protein that cannot undergo glucosylation, leading to failure of glycogen synthesis, associated with muscle weakness and other abnormalities (Moslemi et al. 2010).
References, PMID: 20357282

Steps:

(1) Defective GYG1 is not autoglucosyolated
Muscle glycogen synthesis is normally initiated by the autoglycosylation of glycogenin 1 (GYG1) to form oligo (1,4)-alpha-D-glucosyl GYG1. A missense mutation of GYG1 yields a protein that cannot undergo glucosylation, leading to failure of glycogen synthesis, associated with muscle weakness and other abnormalities (Moslemi et al. 2010).
Failed reaction: it does not take place, and no products form. Normal inputs: GYG1:GYS1-a tetramer + 8 UDP-Glc
Compartment: cytosol
Defective catalyst: mutant GYG1:GYS1-a tetramer, lacking its normal glycogenin glucosyltransferase activity (EC 2.4.1.186)
Where:
  GYG1:GYS1-a tetramer = complex of Mg2+, 2 GYG1, 2 GYS1
  UDP-Glc = UDP-alpha-D-glucose(2-)
  mutant GYG1:GYS1-a tetramer = complex of Mg2+, 2 GYG1 T83M, 2 GYS1
References, PMID: 20357282

Genes (2): GYG1, GYS1